RHEA:85475: acetoin + 2-phenylethylamine = schleiferon A + H2O

Left side:
- acetoin: CHEBI:15688; formula C4H8O2, charge 0; SMILES CC(=O)C(C)O
- 2-phenylethylamine [2-phenylethanaminium]: CHEBI:225237; formula C8H12N, charge 1; SMILES [NH3+]CCc1ccccc1
Right side:
- schleiferon A [3-(phenethylamino)-butan-2-one(1+)]: CHEBI:143110; formula C12H18NO, charge 1; SMILES CC(=O)C(C)[NH2+]CCc1ccccc1
- H2O [water]: CHEBI:15377; formula H2O, charge 0; SMILES O
Reaction SMILES (left to right): CC(=O)C(C)O.[NH3+]CCC1=CC=CC=C1>>CC(=O)C(C)[NH2+]CCC1=CC=CC=C1.[H]O[H]
Status: approved, chemically balanced.

Literature: PMID:30442919
